# hsa-miR-6890-3p

Organism: Homo sapiens
Source: miRTarBase
Content: experimentally tested microRNA to target interactions; genes are those of the organism named

Weak evidence from HITS-CLIP, PMID 19536157 (17):
ACOT2 CAMK2G CFAP410 CHD4 ERO1A F9 FSTL3 GSR INSYN2B KRTAP21-2 LCAT NUDT16 SLC2A11 SLC5A12 SPOUT1 TRUB2 ZDHHC8

Weak evidence from HITS-CLIP, PMID 21572407 (1):
- XPO5 (exportin 5)

Weak evidence from HITS-CLIP, PMID 23313552 (19):
- APOL1 (apolipoprotein L1)
- ZNF383 (zinc finger protein 383)
- PTCHD3 (patched domain containing 3 (gene/pseudogene))
- PSMB9 (proteasome 20S subunit beta 9)
- KIAA1143 (KIAA1143)
- ANGPTL3 (angiopoietin like 3)
- NCKAP1 (NCK associated protein 1)
- MRPS25 (mitochondrial ribosomal protein S25)
- MOG (myelin oligodendrocyte glycoprotein)
- SRPRA (SRP receptor subunit alpha)
- NKD1 (NKD inhibitor of Wnt signaling pathway 1)
- CLN8 (CLN8 transmembrane ER and ERGIC protein)
- IL6R (interleukin 6 receptor)
- CXorf38 (chromosome X open reading frame 38)
- OCIAD1 (OCIA domain containing 1)
- SLC6A4 (solute carrier family 6 member 4)
- MRPS21 (mitochondrial ribosomal protein S21)
- CYB561 (cytochrome b561)
- SETD1A (SET domain containing 1A, histone lysine methyltransferase)

Weak evidence from HITS-CLIP, PMID 23824327 (349):
SYNPO2L, KDM5A, OXA1L, GLYAT, NYAP2, FBXW8, GJD3, SLC38A9, CTCFL, DNAJC22, GK5, ST3GAL2, COX20, ZNF841, MYOZ3, USHBP1, TAB1, NWD1, CEP89, KLHL7, TPGS1, TPCN2, ADM2, ZNF207, ZNF730,
ATG14, CYCS, SRARP, CFAP300, RNF115, SRSF7, PDE6A, DCAF7, RAB10, WIPF3, ZNF561, GNPNAT1, GARIN1A, GINM1, SVOP, IBA57, MRPL36, A2ML1, USP49, KIAA1614, HES2, RNF11, VHL, PROSER2, SOX7,
GRK3, MRNIP, SACK1D, PTCD3, DENND5B, DNAJB13, METTL14, TBC1D2B, FAM20B, LRRC3C, TRMT10B, ZNF417, ERAP2, GPR155, FAM120AOS, RBM48, COMMD9, ZNF431, MSANTD4, ZNF8, DIS3L, KIAA1586, FOXK1, POC1A, PI4K2B,
CDNF, MCTS1, KRABD2, PLEKHS1, PLA2G12A, BMP7, FAM229B, ZNF430, APCDD1, TSHZ2, ZNF829, ZNF333, STRN3, RAD51L3-RFFL, GNB4, PRX, IFNAR1, THEM4, ANKS4B, SLC43A2, WWC1, DRAXIN, PNPT1, XRCC2, TIMELESS,
LIAS, BDP1, NOM1, SLC25A51, PLEKHM3, HYPK, BMPR1A, SF3B1, TAF1B, ZFP82, LAX1, CAVIN4, CIAO1, PSMB2, TSPAN14, HINFP, RAB9A, XKR4, RSBN1L, MICA, CAPZA2, IGSF6, RAB27A, NXPE2, DDX19B,
CMBL, PDLIM5, TIMM8A, FMC1-LUC7L2, MAP7, ZNF799, BMPR2, LRIG2, ATF7IP, LDLR, LSM10, TRPM7, RAB40B, PPM1K, DHTKD1, TRIM72, GPR82, FXN, SMG1, SIK2, COA8, ICA1L, MYO1F, FGFR1, PCYOX1,
ZNF485, RACGAP1, TIMM29, NAGK, CDK9, TMEM168, YIPF5, DFFA, IRAK4, SMARCC2, NUP93, ZKSCAN1, PRR11, ZNF487, FAM177A1, NQO2, UEVLD, RSPH3, RRP36, ITPRIPL1, FGFR1OP2, SMYD4, POFUT4, SPATA21, ZNF85,
ZNF551, LUC7L2, SGPP2, ARHGAP29, CABP4, ABHD2, HIF1AN, MESD, KDM2B, PEX26, MED7, UBXN2A, NPTXR, ZNF439, MRPL17, TCF23, POLR2D, PACS1, AKR1D1, TRIM65, TUBD1, AKR7A2, ARL10, SYNRG, PDLIM3,
HPSE, TNFRSF13B, ZNF566, MELK, TECPR1, ZNF621, ALDH6A1, ENSA, OGFOD1, SCO1, UROS, VSIG1, GLUL, GP2, TRIM66, PRKAR2A, SLC71A3P, KCNJ6, DNAAF10, SLC25A33, FAABTP, PRPF4, PPP5D1P, AGO3, FNDC5,
FANCA, MYLK3, C8orf17, MTA3, C6orf132, LINC02902, DGKE, LINC00598, LRAT, VSTM4, ZNF546, MCM4, ZNF384, BPTF, ABCB5, ZNF652, HM13, SLC30A5, GATA6, HMGB1, PCDHA6, ANKRD9, DBF4, PDE4C, PANK3,
KPNA2, ZNF419, MAVS, NIPAL1, SLC10A6, RNF14, ZNF275, CLK4, LRP10, TSPAN6, ZNF682, PGBD4, CENPM, FITM2, IDE, ACSL6, IL10RB, RNF222, ATAD3C, FADS1, ZKSCAN4, AFG2A, MTMR10, C3, ALG1,
INO80, KCNK6, DSG3, UGGT1, ARHGEF39, TIPE1, RFFL, TMIGD2, SEMA5A, RELCH, RBM4B, ORC6, MYOZ2, LINC00632, STXBP2, ZNF554, RAB11FIP1, SEMA3E, PEX5L, SERPING1, BHMT2, G6PC1, FFAR2, SLC1A5, KCMF1,
CISD2, VSIG2, STEEP1, NKAP, FAM153B, MEX3A, SLC16A10, EMCN, ZNF135, TXNL1, ARSK, GSTM3, RTTN, ZNF655, GDE1, ERGIC1, AQR, ZNF320, FADS6, TTR, SNTB2, CDKN3, EXOSC10, VEZT, QRSL1,
CNBP, USP14, SNRPD1, SCRG1, LDHA, RPL34, SERF2, INKA2, RABAC1, FPR1, EDARADD, CDC14B, H2AC12, BPNT1, ZNF101, RNF19B, MPZ, SP110, LILRA2, BIRC5, LRRC8B, DIRAS1, PIKFYVE, ZNF665

Weak evidence from HITS-CLIP, PMID 24906430 (8):
- PHLDA3 (pleckstrin homology like domain family A member 3)
- SYAP1 (synapse associated protein 1)
- BTN3A2 (butyrophilin subfamily 3 member A2)
- LIMS1 (LIM zinc finger domain containing 1)
- POM121L7P (POM121 transmembrane nucleoporin like 7 pseudogene)
- RHBDL2 (rhomboid like 2)
- CRISPLD2 (cysteine rich secretory protein LCCL domain containing 2)
- IDS (iduronate 2-sulfatase)

Weak evidence from HITS-CLIP, PMID 27418678 (8):
- ZNF556 (zinc finger protein 556)
- APTX (aprataxin)
- GEMIN6 (gem nuclear organelle associated protein 6)
- YY1 (YY1 transcription factor)
- CCDC69 (coiled-coil domain containing 69)
- SGO1 (shugoshin 1)
- GJA9 (gap junction protein alpha 9)
- HAUS3 (HAUS augmin like complex subunit 3)

Weak evidence from HITS-CLIP, PMID 28735896 (2):
ADCY5 PFAS

Weak evidence from PAR-CLIP, HITS-CLIP, PMID 21572407 (1):
FAM180B

Weak evidence from PAR-CLIP, PMID 20371350 (4):
SEC23B, ARHGAP12, CTTN, ZNF670

Weak evidence from PAR-CLIP, PMID 21572407 (13):
- CNKSR3 (CNKSR family member 3)
- CRK (CRK proto-oncogene, adaptor protein)
- DNAJC28 (DnaJ heat shock protein family (Hsp40) member C28)
- G3BP1 (G3BP stress granule assembly factor 1)
- PHF12 (PHD finger protein 12)
- PLIN5 (perilipin 5)
- RGS17 (regulator of G protein signaling 17)
- SAMD5 (sterile alpha motif domain containing 5)
- SLC25A45 (solute carrier family 25 member 45)
- SLC35F5 (solute carrier family 35 member F5)
- SRSF9 (serine and arginine rich splicing factor 9)
- TAGLN2 (transgelin 2)
- ZBTB24 (zinc finger and BTB domain containing 24)

Weak evidence from PAR-CLIP, PMID 22012620 (8):
- L3MBTL2 (L3MBTL histone methyl-lysine binding protein 2)
- CD63 (CD63 molecule)
- TRPC5 (transient receptor potential cation channel subfamily C member 5)
- SNRPD3 (small nuclear ribonucleoprotein D3 polypeptide)
- NOL9 (nucleolar protein 9)
- MPDU1 (mannose-P-dolichol utilization defect 1)
- CYP27C1 (cytochrome P450 family 27 subfamily C member 1)
- PLEKHO1 (pleckstrin homology domain containing O1)

Weak evidence from PAR-CLIP, PMID 23446348 (4):
- PPP1R14C (protein phosphatase 1 regulatory inhibitor subunit 14C)
- OSBPL3 (oxysterol binding protein like 3)
- PTP4A2 (protein tyrosine phosphatase 4A2)
- FXR1 (FMR1 autosomal homolog 1)

Weak evidence from PAR-CLIP, PMID 23592263 (7):
- APEX1 (apurinic/apyrimidinic endodeoxyribonuclease 1)
- COPS7B (COP9 signalosome subunit 7B)
- STK11 (serine/threonine kinase 11)
- TESK2 (testis associated actin remodelling kinase 2)
- TMEM120B (transmembrane protein 120B)
- TMEM50A (transmembrane protein 50A)
- TRAF1 (TNF receptor associated factor 1)

Weak evidence from PAR-CLIP, PMID 23708386 (1):
SPPL3

Weak evidence from PAR-CLIP, PMID 26701625 (3):
ZNF835, SLC7A5, TXNRD3

Weak evidence from PAR-CLIP, PMID 27292025 (22):
SIGLEC9 TCEANC2 ALOX5AP PAK2 SLC12A6 TIRAP DCP1A MLXIP GTPBP10 ROMO1 GMEB1 TARS2 RPL10A MED29 ZNF641 ZNF106 ERCC6L2 GTF3C6 ALDOA COTL1 TPRG1L BRMS1L
